Curated lipid reactions of one Homo sapiens enzyme (SwissLipids):

1. Ceramide (d18:1(4E)) + UDP-alpha-D-glucose => H+ + UDP + Glucosyl ceramide (d18:1(4E)) (RHEA:12089)

Together, these records describe UGCG (Ceramide glucosyltransferase, Q16739), Homo sapiens.